Text mining of the figure suggests these Homo sapiens genes: ROS1, MMP9, CDK2, CXCR4

Caption: Signalling pathway in normal and hyperglycemia patients. Diabetes can be corrected by metformin. The major target of metformin is highlighted in red i.e. Uncoupled eNOS, HSp90, GST, CDK2, neuraminidase
Paper: Multiple therapeutic effect of endothelial progenitor cell regulated by drugs in diabetes and diabetes related disorder. Rashmi K. Ambasta, et al. J Transl Med. 2017;15:185. PMC5580204, Fig. 4
Pathway figure: Signalling pathway in normal and hyperglycemia patients
